Reaction catalysed:
- O-phospho-L-tyrosyl-[protein] + H2O = L-tyrosyl-[protein] + phosphate
Rhea reactions: O-phospho-L-tyrosyl-[protein] + H2O = L-tyrosyl-[protein] + phosphate (RHEA:10684)
Cofactors recorded on its proteins: Mg(2+) (28), Mn(2+) (7), Zn(2+) (5), a divalent metal cation (2)
Pathways recorded on its proteins:
- Capsule biogenesis; capsule polysaccharide biosynthesis (7)
- Glycan metabolism; exopolysaccharide biosynthesis (7)
- Phospholipid metabolism; phosphatidylglycerol biosynthesis; phosphatidylglycerol from CDP-diacylglycerol (7)

Swiss-Prot proteins (518 in 119 organisms):
- Acanthamoeba polyphaga mimivirus (APMV): MIMI_R622 (Q5UR74)
- Acinetobacter johnsonii: ptp (O52787)
- Aedes aegypti (Yellowfever mosquito) (Culex aegypti): A0A6I8TCE0
- Amsacta moorei entomopoxvirus (AmEPV): AMV078 (Q9EMX1)
- Anolis carolinensis (Green anole) (American chameleon): DUSP29 (P0C598)
- Arabidopsis thaliana (Mouse-ear cress): CDC25 (Q8GY31), PHS1 (Q75QN6), DSPTP1B (Q9M8K7), DSPTP1 (Q9ZR37), EYA (O82162), IBR5 (Q84JU4), MKP1 (Q9C5S1), PTEN1 (Q9FLZ5), PTEN2A (Q9LT75), PTEN2B (Q8H106), PTP1 (O82656), RLPH2 (Q9SR62), At3g09960 (Q8LEC0), PTPMT1 (Q9ZQP1), PTPMT2 (Q6NKR2)
- Aspergillus nidulans (strain FGSC A4 / ATCC 38163 / CBS 112.46 / NRRL 194 / M139) (Emericella nidulans): cdcA (Q5B323), nimT (P30303)
- Autographa californica nuclear polyhedrosis virus (AcMNPV): PTP (P24656)
- Bacillus subtilis (strain 168): yfkJ (O35016), ywqE (P96717)
- Bombyx mori (Silk moth): EPP (Q7YTB0)
- Bos taurus (Bovine): DUSP10 (Q0IID7), DUSP14 (Q17QM8), DUSP18 (Q5BIP9), DUSP26 (Q17QJ3), DUSP29 (P0C591), DUSP6 (Q2KJ36), EYA2 (Q58DB6), CDC25A (A7MBD1), CDC25C (A5D7P0), PGP (Q2T9S4), ACP1 (P11064), ACP3 (A6H730), PTPRF (A7MBJ4), PTP4A3 (A2VDT1)
- Caenorhabditis elegans: cdc-14 (P81299), dep-1 (G5EGJ9), lip-1 (V6CIV8), eak-6 (G5EGU2), eya-1 (O17670), ptp-3 (Q9BMN8), cdc-25.1 (O44552), cdc-25.2 (O44628), cdc-25.3 (P30634), daf-18 (G5EE01), ptp-1 (P28191), ptp-2 (G5EC24), ptrg-1 (P28192), pir-2 (P34442), clr-1 (H2KZM6), tns-1 (H2L045), vhp-1 (Q10038), C15H7.3 (P34337), B0280.11 (P42083)
- Callorhinchus milii (Ghost shark): dusp29 (P0C5A2)
- Candida albicans (strain SC5314 / ATCC MYA-2876) (Yeast): CDC14 (Q59NH8), CPP1 (Q5APU2), OCA1 (Q59XY9)
- Candida albicans (strain WO-1) (Yeast): CPP1 (P43078)
- Candida glabrata (strain ATCC 2001 / BCRC 20586 / JCM 3761 / NBRC 0622 / NRRL Y-65 / CBS 138) (Yeast) (Nakaseomyces glabratus): OCA1 (Q6FSZ8)
- Canis lupus familiaris (Dog) (Canis familiaris): EPM2A (Q1M199), PTEN (P60483)
- Chicken anemia virus (isolate Australia/CAU269-7/2000) (CAV): VP2 (Q9IZU7)
- Chicken anemia virus (isolate Germany Cuxhaven-1) (CAV): VP2 (P69484)
- Chicken anemia virus (isolate Japan 82-2) (CAV): VP2 (P54093)
- Chicken anemia virus (isolate USA 26p4) (CAV): VP2 (P54092)
- Chicken anemia virus (isolate USA CIA-1) (CAV): VP2 (P69485)
- Chlamydomonas moewusii (Chlamydomonas eugametos): VH-PTP13 (Q39491)
- Culex quinquefasciatus (Southern house mosquito) (Culex pungens): CpipJ_CPIJ014098 (B0X4T2)
- Cupriavidus necator (strain ATCC 17699 / DSM 428 / KCTC 22496 / NCIMB 10442 / H16 / Stanier 337) (Ralstonia eutropha): H16_A0669 (P40289)
- Cyprinus carpio (Common carp): ptprc (Q9IBD8)
- Danio rerio (Zebrafish) (Brachydanio rerio): cdc14ab (A0A0R4IVA4), dusp22a (Q1LWL2), dusp22b (Q566R7), dusp29 (Q29RA3), ptpmt1 (A1L293), ptprf (A4IFW2), ptpru (B3DK56)
- Debaryomyces hansenii (strain ATCC 36239 / CBS 767 / BCRC 21394 / JCM 1990 / NBRC 0083 / IGC 2968) (Yeast) (Torulaspora hansenii): OCA1 (Q6BLZ8)
- Dictyostelium discoideum (Social amoeba): DG1060 (Q1ZXG8), DDB_G0269404 (Q55E39), DDB_G0283417 (Q54R42), DDB_G0271350 (Q55BI8), DDB_G0281963 (Q54T76), DDB_G0273199 (Q556Y8), cdc25 (Q54QM6), mpl1 (Q55CS7), mpl2 (Q55CS8), mpl3 (Q54Y32), acp1 (Q55GW2), pteN (Q8T9S7), ptpA1-1 (P34137), ptpB (P34138), ptpC (P54637), DDB_G0292024 (Q54DU9), DDB_G0272662 (Q86IL4)
- Drosophila melanogaster (Fruit fly): csw (P29349), Mkp3 (Q9VVW5), MKP-4 (Q9VWF4), eya (Q05201), Lar (P16621), stg (P20483), primo-1 (P82890), primo-2 (P82891), PRL-1 (O61722), Ptp10D (P35992), Ptp61F (Q9W0G1), Ptp69D (P16620), Ptp99A (P35832), PTPMT1 (Q86BN8), ssh (Q6NN85), twe (Q03019)
- Drosophila virilis (Fruit fly): csw (Q24708)
- Equus caballus (Horse): DUSP29 (P0C592)
- Eremothecium gossypii (strain ATCC 10895 / CBS 109.51 / FGSC 9923 / NRRL Y-1056) (Yeast) (Ashbya gossypii): OCA1 (Q75B37)
- Erwinia amylovora (Fire blight bacteria): amsI (Q46630)
- Escherichia coli (strain K12): etp (P0ACZ2), wzb (P0AAB2)
- Escherichia coli O157:H7: etp (P0ACZ3), wzb (P0AAB3)
- Fowlpox virus (strain NVSL) (FPV): FPV138 (Q9J592)
- Gallus gallus (Chicken): DUSP29 (P0C597), DUSP4 (Q9PW71), EYA1 (Q9YHA0), EYA3 (Q9YH99), EYA4 (Q9YH98), PGP (Q5F4B1), ACP1 (Q5ZKG5), PTPN11 (Q90687), PTPN1 (O13016), PTPRG (Q98936), PTPRJ (Q9W6V5), PTPRS (F1NWE3), PTPRU (Q6YI48)
- Gasterosteus aculeatus (Three-spined stickleback): dusp29 (P0C5A0)
- Homo sapiens (Human): CDC14A (Q9UNH5), CDC14B (O60729), CDC14C (A4D256), CDKN3 (Q16667), DUSP13A (Q6B8I1), DUSP13B (Q9UII6), DUSP10 (Q9Y6W6), DUSP12 (Q9UNI6), DUSP14 (O95147), DUSP15 (Q9H1R2), DUSP16 (Q9BY84), DUSP18 (Q8NEJ0), DUSP19 (Q8WTR2), DUSP1 (P28562), DUSP21 (Q9H596), DUSP22 (Q9NRW4), DUSP23 (Q9BVJ7), DUSP26 (Q9BV47), DUSP28 (Q4G0W2), DUSP29 (Q68J44), DUSP3 (P51452), DUSP4 (Q13115), DUSP5 (Q16690), DUSP6 (Q16828), DUSP7 (Q16829), DUSP8 (Q13202), DUSP9 (Q99956), DUSP2 (Q05923), EPM2A (O95278), EYA1 (Q99502), EYA2 (O00167), EYA3 (Q99504), EYA4 (O95677), MDP1 (Q86V88), CDC25A (P30304), CDC25B (P30305), CDC25C (P30307), PGP (A6NDG6), ACP1 (P24666), ACP3 (P15309), ACP4 (Q9BZG2), PTEN (P60484), PTPN11 (Q06124), PTPN12 (Q05209), PTPN13 (Q12923), PTPN14 (Q15678), PTPN18 (Q99952), PTPN1 (P18031), PTPN20 (Q4JDL3), PTPN21 (Q16825), PTPN22 (Q9Y2R2), PTPN23 (Q9H3S7), PTPN2 (P17706), PTPN3 (P26045), PTPN4 (P29074), PTPN5 (P54829), PTPN6 (P29350), PTPN7 (P35236), PTPN9 (P43378), PTPMT1 (Q8WUK0), PTPRN2 (Q92932), PTPRA (P18433), PTPRB (P23467), PTPRC (P08575), PTPRD (P23468), PTPRE (P23469), PTPRF (P10586), PTPRG (P23470), PTPRH (Q9HD43), PTPRJ (Q12913), PTPRK (Q15262), PTPRM (P28827), PTPRO (Q16827), PTPRR (Q15256), PTPRS (Q13332), PTPRT (O14522), PTPRU (Q92729), PTPRZ1 (P23471), SSH1 (Q8WYL5), SSH2 (Q76I76), SSH3 (Q8TE77), TNS2 (Q63HR2), PTP4A1 (Q93096), PTP4A2 (Q12974), PTP4A3 (O75365), TPTE (P56180), UBASH3B (Q8TF42)
- Invertebrate iridescent virus 3 (IIV-3) (Mosquito iridescent virus): IIV3-067L (Q196Z3)
- Invertebrate iridescent virus 6 (IIV-6) (Chilo iridescent virus): IIV6-197R (Q91FX3)
- Klebsiella pneumoniae: Q48451
- Kluyveromyces lactis (strain ATCC 8585 / CBS 2359 / DSM 70799 / NBRC 1267 / NRRL Y-1140 / WM37) (Yeast) (Candida sphaerica): OCA1 (Q6CTE4)
- Leishmania major: PRL-1 (Q4QEZ7)
- Macaca fascicularis (Crab-eating macaque) (Cynomolgus monkey): PTP4A1 (Q9TSM6)
- Macaca nemestrina (Pig-tailed macaque): PTPRN2 (O02695)
- Mesocricetus auratus (Golden hamster): CDC25C (P48968)
- Meyerozyma guilliermondii (strain ATCC 6260 / CBS 566 / DSM 6381 / JCM 1539 / NBRC 10279 / NRRL Y-324) (Yeast) (Candida guilliermondii): OCA1 (A5DE24)
- Microplitis demolitor bracovirus (isolate Webb) (MdBV): H2 (Q5I146), H3 (Q5I145), H5 (Q5I143), J3 (Q5I139), J5 (Q5I137), N3 (Q5I128)
- Monkeypox virus (MPXV): OPG106 (A0A7H0DN78)
- Monodelphis domestica (Gray short-tailed opossum): DUSP29 (P0C593)
- Mus musculus (Mouse): Cdc14a (Q6GQT0), Cdc14b (Q6PFY9), Cdkn3 (Q810P3), Dusp13a (Q6B8I0), Dusp13b (Q9QYJ7), Dusp10 (Q9ESS0), Dusp12 (Q9D0T2), Dusp14 (Q9JLY7), Dusp15 (Q8R4V2), Dusp18 (Q8VE01), Dusp19 (Q8K4T5), Dusp1 (P28563), Dusp21 (Q9D9D8), Dusp22 (Q99N11), Dusp23 (Q6NT99), Dusp26 (Q9D700), Dusp28 (Q8BTR5), Dusp29 (Q8BK84), Dusp3 (Q9D7X3), Dusp4 (Q8BFV3), Dusp6 (Q9DBB1), Dusp7 (Q91Z46), Dusp8 (O09112), Dusp2 (Q05922), Epm2a (Q9WUA5), Eya1 (P97767), Eya2 (O08575), Eya3 (P97480), Eya4 (Q9Z191), Mdp1 (Q9D967), Cdc25a (P48964), Cdc25b (P30306), Cdc25c (P48967), Pgp (Q8CHP8), Acp1 (Q9D358), Acp3 (Q8CE08), Acp4 (D3YTS9), Pten (O08586), Ptpn11 (P35235), Ptpn12 (P35831), Ptpn13 (Q64512), Ptpn14 (Q62130), Ptpn18 (Q61152), Ptpn1 (P35821), Ptpn20 (O55082), Ptpn21 (Q62136), Ptpn22 (P29352), Ptpn23 (Q6PB44), Ptpn2 (Q06180), Ptpn3 (A2ALK8), Ptpn4 (Q9WU22), Ptpn5 (P54830), Ptpn6 (P29351), Ptpn7 (Q8BUM3), Ptpn9 (O35239), Ptpmt1 (Q66GT5), Ptprn2 (P80560), Ptpra (P18052), Ptprb (B2RU80), Ptprc (P06800), Ptprd (Q64487), Ptpre (P49446), Ptprf (A2A8L5), Ptprg (Q05909), Ptprh (E9Q0N2), Ptprj (Q64455), Ptprk (P35822), Ptprm (P28828), Ptpro (E9Q612), Ptprr (Q62132), Ptprs (B0V2N1), Ptprt (Q99M80), Ptpru (B1AUH1), Ptprv (P70289), Ptprz1 (B9EKR1), Ssh1 (Q76I79), Ssh2 (Q5SW75), Ssh3 (Q8K330), Tns2 (Q8CGB6), Ptp4a1 (Q63739), Ptp4a2 (O70274), Ptp4a3 (Q9D658), Ubash3b (Q8BGG7)
- Mycobacterium bovis (strain ATCC BAA-935 / AF2122/97): ptpA (P65717)
- Mycobacterium tuberculosis (strain ATCC 25618 / H37Rv): ptpA (P9WIA1), ptpB (I6WXK4)
- Mycobacterium tuberculosis (strain CDC 1551 / Oshkosh): ptpA (P9WIA0)
- Mycosarcoma maydis (Corn smut fungus) (Ustilago maydis): OCA1 (Q4P7L6)
- Myxoma virus (strain Lausanne) (MYXV): m069L (Q85297)
- Nicotiana glauca (Glaucous tobacco) (Tree tobacco): ROLB (P09178)
- Nostoc commune: iphP (Q05918)
- Orgyia pseudotsugata multicapsid polyhedrosis virus (OpMNPV): PTP-1 (O10274), PTP-2 (O10273)
- Oryzias latipes (Japanese rice fish) (Japanese killifish): dusp29 (P0C5A1)
- Pan troglodytes (Chimpanzee): DUSP29 (P0C594)
- Plasmodium falciparum (isolate 3D7): YVH1 (O77334)
- Pongo abelii (Sumatran orangutan) (Pongo pygmaeus abelii): DUSP18 (Q5R8X2), DUSP26 (Q5R6H6), DUSP3 (Q5RD73), ACP1 (Q5REM7), PTP4A1 (Q5R7J8)
- Pseudomonas aeruginosa (strain ATCC 15692 / DSM 22644 / CIP 104116 / JCM 14847 / LMG 12228 / 1C / PRS 101 / PAO1): tpbA (Q9HXC7)
- Pseudomonas aeruginosa (strain UCBPP-PA14): tpbA (A0A0H2ZFK2)
- Pseudomonas syringae pv. tomato (strain ATCC BAA-871 / DC3000): hopD2 (Q79LY0)
- Raccoon poxvirus (RCN): OPG106 (P80994)
- Ralstonia nicotianae (strain ATCC BAA-1114 / GMI1000) (Ralstonia solanacearum): epsP (P58596)
- Ralstonia solanacearum (Pseudomonas solanacearum): epsP (Q45408)
- Rattus norvegicus (Rat): Cdkn3 (B2RZ50), Dusp12 (Q9JIM4), Dusp15 (B4F7B7), Dusp18 (Q6AXW7), Dusp1 (Q64623), Dusp26 (Q5FVI9), Dusp29 (P0C595), Dusp4 (Q62767), Dusp5 (O54838), Dusp6 (Q64346), Dusp7 (Q63340), Epm2a (Q91XQ2), Cdc25a (P48965), Cdc25b (P48966), Pgp (D3ZDK7), Acp1 (P41498), Acp3 (P20646), Pten (O54857), Ptpn11 (P41499), Ptpn1 (P20417), Ptpn20 (A1L1L3), Ptpn21 (Q62728), Ptpn23 (O88902), Ptpn2 (P35233), Ptpn5 (P35234), Ptpn6 (P81718), Ptpn7 (P49445), Ptpn9 (Q641Z2), Ptpmt1 (P0C089), Ptprn2 (Q63475), Ptpra (Q03348), Ptprc (P04157), Ptpre (B2GV87), Ptprf (Q64604), Ptprr (O08617), Ptprs (Q64605), Ptprv (Q64612), Ptprz1 (Q62656), Ssh3 (Q5XIS1), Ptp4a1 (Q78EG7), Ptp4a2 (Q6P9X4)
- Rhizobium rhizogenes (Agrobacterium rhizogenes): rolB (P20402), rolB (P49409)
- Saccharomyces cerevisiae (strain ATCC 204508 / S288c) (Baker's yeast): CDC14 (Q00684), YER134C (P40081), MIH1 (P23748), MSG5 (P38590), OCA1 (P50946), OCA6 (Q12454), LTP1 (P40347), PPS1 (P38148), PTP1 (P25044), PTP2 (P29461), PTP3 (P40048), YVH1 (Q02256), SDP1 (P40479)
- Saccharomyces cerevisiae (strain YJM789) (Baker's yeast): OCA1 (A6ZRY1)
- Salmonella paratyphi A (strain ATCC 9150 / SARB42): sptP (Q5PEA9)
- Salmonella typhi: sptP (P74851), wzb (Q8Z5G5)
- Salmonella typhimurium (strain LT2 / SGSC1412 / ATCC 700720): sptP (P74873), wzb (Q9F7B2)
- Scheffersomyces stipitis (strain ATCC 58785 / CBS 6054 / NBRC 10063 / NRRL Y-11545) (Yeast) (Pichia stipitis): OCA1 (A3LW52)
- Schizosaccharomyces pombe (strain 972 / ATCC 24843) (Fission yeast): clp1 (Q9P7H1), ibp1 (Q8WZK3), cdc25 (P06652), pmp1 (O13453), stp1 (P41893), yvh1 (O13632), pyp1 (P27574), pyp2 (P32586), pyp3 (P32587)
- Staphylococcus aureus: capC (P39852), ptpA (P0C5D2), ptpB (P0C5D3)
- Staphylococcus aureus (strain COL): ptpA (Q5HEP3), ptpB (Q5HE85)
- Staphylococcus aureus (strain MRSA252): ptpA (Q6GFH6), ptpB (Q6GEW0)
- Staphylococcus aureus (strain MSSA476): ptpA (Q6G853), ptpB (Q6G7J5)
- Staphylococcus aureus (strain MW2): ptpA (Q7A0I2), ptpB (Q7A0B9)
- Staphylococcus aureus (strain Mu50 / ATCC 700699): ptpA (Q99T00), ptpB (Q99SE3)
- Staphylococcus aureus (strain N315): ptpA (Q7A4S1), ptpB (Q7A4E1)
- Staphylococcus aureus (strain NCTC 8325 / PS 47): ptpA (Q2FX12), ptpB (Q2FWE3)
- Staphylococcus aureus (strain Newman): ptpA (A0A0H3K9F2)
- Staphylococcus aureus (strain USA300): ptpA (Q2FFL4), ptpB (Q2FF13)
- Staphylococcus aureus (strain bovine RF122 / ET3-1): ptpA (Q2YU46), ptpB (Q2YUL3)
- Staphylococcus epidermidis (strain ATCC 12228 / FDA PCI 1200): ptpA (Q8CNQ1), ptpB (Q8CNI9)
- Staphylococcus epidermidis (strain ATCC 35984 / DSM 28319 / BCRC 17069 / CCUG 31568 / BM 3577 / RP62A): ptpA (Q5HN53), ptpB (Q5HMA8)
- Staphylococcus haemolyticus (strain JCSC1435): ptpA (Q4L7J1), ptpB (Q4L7Z6)
- Staphylococcus saprophyticus subsp. saprophyticus (strain ATCC 15305 / DSM 20229 / NCIMB 8711 / NCTC 7292 / S-41): ptpA (Q49YS6), ptpB (Q49Z62)
- Streptococcus agalactiae: cpsB (P0C0T7)
- Streptococcus agalactiae serotype III (strain NEM316): cpsB (Q04661)
- Streptococcus agalactiae serotype Ia (strain ATCC 27591 / A909 / CDC SS700): cpsB (Q3K0S8)
- Streptococcus agalactiae serotype V (strain ATCC BAA-611 / 2603 V/R): cpsB (P0A364)
- Streptococcus pneumoniae: cpsB (Q54518)
- Streptococcus pneumoniae serotype 4 (strain ATCC BAA-334 / TIGR4): cpsB (Q9AHD4)
- Streptomyces coelicolor (strain ATCC BAA-471 / A3(2) / M145): ptpA (P53433)
- Styela plicata (Wrinkled sea squirt) (Ascidia plicata): STY-10 (P28202), STY-11 (P28203), STY-12 (P28204), STY-13 (P28205), STY-14 (P28206), STY-15 (P28207), STY-16 (P28208), STY-17 (P28209), STY-18 (P28210), STY-19 (P28211), STY-1 (P28193), STY-20 (P28212), STY-21 (P28213), STY-22 (P28214), STY-23 (P28215), STY-24 (P28216), STY-25 (P28217), STY-26 (P28218), STY-27 (P28219), STY-2 (P28194), STY-3 (P28195), STY-4 (P28196), STY-5 (P28197), STY-6 (P28198), STY-7 (P28199), STY-8 (P28200), STY-9 (P28201)
- Sus scrofa (Pig): CDKN3 (Q9MYN5), DUSP29 (P0C596), CDC25C (Q29029), ACP1 (P81693)
- Symphalangus syndactylus (Siamang) (Hylobates syndactylus): CDC14C (A6N3Q4)
- Synechocystis sp. (strain ATCC 27184 / PCC 6803 / Kazusa): arsC (P74313), slr0328 (Q55535)
- Takifugu rubripes (Japanese pufferfish) (Fugu rubripes): Dusp29 (P0C599), eya4 (Q9YHA1)
- Tetraodon nigroviridis (Spotted green pufferfish) (Chelonodon nigroviridis): dusp29 (Q4RQD3)
- Trypanosoma cruzi (strain CL Brener): PLR-1 (Q4CUJ8)
- Ustilaginoidea virens (Rice false smut fungus) (Villosiclava virens): SCRE6 (A0A8E5MH76)
- Vaccinia virus (strain Copenhagen) (VACV): OPG106 (P20495)
- Vaccinia virus (strain Western Reserve) (VACV) (Vaccinia virus (strain WR)): OPG106 (P07239)
- Variola virus: H1L (P0DOQ6)
- Variola virus (isolate Human/India/Ind3/1967) (VARV) (Smallpox virus): OPG106 (P0DOQ5)
- Xenopus laevis (African clawed frog): dusp1-a (Q91790), dusp1-b (Q90W58), dusp22 (Q6GQJ8), dusp29 (Q4KL92), cdc25-1-a (P30308), cdc25-1-b (P30309), cdc25-2 (P30310), cdc25-3 (P30311), pten (Q9PUT6), ssh (Q6IVY4)
- Xenopus tropicalis (Western clawed frog) (Silurana tropicalis): dusp22 (Q5XHB2), dusp29 (A4IHU7)
- Yarrowia lipolytica (strain CLIB 122 / E 150) (Yeast) (Candida lipolytica): OCA1 (Q6C4X9)
- Yersinia enterocolitica: yopH (P15273)
- Yersinia pseudotuberculosis serotype I (strain IP32953): yopH (P08538)

This is EC 3.1.3.48, protein-tyrosine-phosphatase.
Other names: phosphotyrosine phosphatase; PTPase
Class: Hydrolases (EC 3.-.-.-) > Acting on ester bonds (EC 3.1.-.-) > Phosphoric monoester hydrolases (EC 3.1.3.-)
Comments:
- Dephosphorylates O-phosphotyrosine groups in phosphoproteins, such as the products of EC 2.7.10.2.
